Pathway: 4-amino-4-deoxy-alpha-L-arabinose undecaprenyl phosphate biosynthesis
Organism: Yersinia pestis (strain Pestoides F)

Class: Glycolipid biosynthesis

Sub-pathway: 4-amino-4-deoxy-alpha-L-arabinose undecaprenyl phosphate from UDP-4-deoxy-4-formamido-beta-L-arabinose and undecaprenyl phosphate
Step 1 of 2: Undecaprenyl-phosphate 4-deoxy-4-formamido-L-arabinose transferase, gene arnC (YPDSF_0729), UniProt A4TIM3, EC 2.4.2.53
  UDP-4-deoxy-4-formamido-beta-L-arabinose + di-trans,octa-cis-undecaprenyl phosphate = 4-deoxy-4-formamido-alpha-L-arabinopyranosyl di-trans,octa-cis-undecaprenyl phosphate + UDP [RHEA:27722]
  Location: Cell inner membrane; Multi-pass membrane protein
  Function: Catalyzes the transfer of 4-deoxy-4-formamido-L-arabinose from UDP to undecaprenyl phosphate. The modified arabinose is attached to lipid A and is required for resistance to polymyxin and cationic antimicrobial peptides.
  Evidence for the pathway: by sequence model
Step 2 of 2: Probable 4-deoxy-4-formamido-L-arabinose-phosphoundecaprenol deformylase ArnD, gene arnD (YPDSF_0731), UniProt A4TIM5, EC 3.5.1.n3
  4-deoxy-4-formamido-alpha-L-arabinopyranosyl di-trans,octa-cis-undecaprenyl phosphate + H2O = 4-amino-4-deoxy-alpha-L-arabinopyranosyl di-trans,octa-cis-undecaprenyl phosphate + formate [RHEA:27734]
  Function: Catalyzes the deformylation of 4-deoxy-4-formamido-L-arabinose-phosphoundecaprenol to 4-amino-4-deoxy-L-arabinose-phosphoundecaprenol. The modified arabinose is attached to lipid A and is required for resistance to polymyxin and cationic antimicrobial peptides.
  Evidence for the pathway: by sequence model
